Pathway figure: Computational tools for nonnatural pathway design: Algorithms, applications, and challenges
Paper: Computational tools for nonnatural pathway design: Algorithms, applications, and challenges. Yushuo Liu, et al. Biodes Res. 2025 Sep;7(3). PMC12709947, F3
Text mining of the figure suggests these Homo sapiens genes: HPD

Caption: Partial cases of using nonnatural pathway design methods to assist in the successful construction of nonnatural pathways (the orange arrow represents nonnatural reactions in the pathway, while the black arrow represents natural reactions in the pathway)
